Rps24: innate immunity interactions
Curated in InnateDB. Organism: Mus musculus.

Eed interacts with Rps24 (physical association). coimmunoprecipitation, stem cell, embryo, PMID 24457600; affinity chromatography technology, PMID 24457600